Pathway: GMP biosynthesis
Organism: Deinococcus deserti (strain DSM 17065 / CIP 109153 / LMG 22923 / VCD115)

Class: Purine metabolism

Sub-pathway: GMP from XMP (L-Gln route)
Step 1 of 1: GMP synthase [glutamine-hydrolyzing], gene guaA (Deide_05580), UniProt C1D0M2, EC 6.3.5.2
  XMP + L-glutamine + ATP + H2O = GMP + L-glutamate + AMP + diphosphate + 2 H(+) [RHEA:11680]
  Function: Catalyzes the synthesis of GMP from XMP.
  Evidence for the pathway: by sequence model
